Relations of Homo sapiens 1,7-dimethylxanthine in Comparative Toxicogenomics Database, through Pathway Commons

1,7-dimethylxanthine is produced from caffeine [PMID 8553685].
1,7-dimethylxanthine is used to produce 1,7-dimethyluric acid; 1-methyl-7H-xanthine; 5-acetamido-6-formamido-3-methyluracil [PMID 8068562, 8353847, 23517104].